MNXR164163: reaction in the MetaNetX namespace

Reaction: a reduced flavin + O2 + carbon disulfide = an oxidized flavin + sulfinylidenemethanethione + H2O
Not balanced or not checked.
EC numbers: 1.14.14

The same reaction in each source database:
- MetaCyc RXN-19031: carbon disulfide + dioxygen + a reduced [NADPH-hemoprotein reductase] => sulfinylidenemethanethione + H2O + an oxidized [NADPH-hemoprotein reductase]
